Reaction: D-glucose (MNXM1364061) + Celosianin II (MNXM1372465) = Amaranthin (MNXM1371746) + 1-O-[(E)-feruloyl]-beta-D-glucose (MNXM13920)
Mass and charge balanced.

The same reaction in each source database:
- ModelSEED: Amaranthin + 1-Feruloyl-D-glucose = D-Glucose + Celosianin II

Names: 1-O-feruloyl-beta-D-glucose:amaranthin feruloyltransferase; R08819
EC numbers: 2.3.1.-
Source identifiers: ModelSEED rxn14335
MetaNetX MNXR196213
